OR1N2 (olfactory receptor, family 1, subfamily N, member 2)
Signalling relations curated in SPIKE. Organism: Homo sapiens.

Member of: Olfactory receptors-F1 (family)